Copa: innate immunity interactions
Curated in InnateDB. Organism: Mus musculus.

Eed interacts with Copa (physical association). coimmunoprecipitation, stem cell, embryo, PMID 24457600; affinity chromatography technology, PMID 24457600